# RAR
Type: protein family
Organism: Homo sapiens
Identifier: SIGNOR-PF45
Members: RARA, RARB, RARG

Targets:
RAR (protein family) up-regulates the activity of RXR (protein family) by binding. PMID 1310351
RAR (protein family) up-regulates RXRA by binding. PMID 1310351
RAR (protein family) up-regulates THRA by binding. PMID 15650024
RAR (protein family) increases the expression of MDK by transcriptional regulation. PMID 20431264